ModelSEED biochemistry: transport reactions without an EC number (part 16 of 32)

5116 reactions.

H+ [outside] + Nitrite [inside] <=> H+ [inside] + Nitrite [outside]
  TRANS-RXN-26.cp, rxn29093; MetaCyc TRANS-RXN-26; Rhea 28979, 28980, 28981, 28982; also called nitrite transport out via proton antiport; nitrite:proton antiport; obsolete duplicate of rxn05626
H+ [outside] + alpha-D-Xylose [outside] <=> H+ [inside] + alpha-D-Xylose [inside]
  TRANS-RXN-30.cp, rxn29094
Phosphate [inside] + beta-D-Glucose 6-phosphate [outside] <=> Phosphate [outside] + beta-D-Glucose 6-phosphate [inside]
  TRANS-RXN-33.cp, rxn29095; also called beta-glucose 6-phosphate:pi antiporter
H+ [outside] + GLUCURONATE [outside] <=> H+ [inside] + GLUCURONATE [inside]
  Transport of D-glucuronate, rxn29096; MetaCyc TRANS-RXN-35; also called D-glucuronate:proton symport
H+ [outside] + alpha-L-arabinopyranose [inside] <=> H+ [inside] + alpha-L-arabinopyranose [outside]
  Transport of alpha-L-arabinopyranose, rxn29097
H+ [outside] + fosmidomycin [inside] <=> H+ [inside] + fosmidomycin [outside]
  Transport of fosmidomycin, rxn29098; MetaCyc TRANS-RXN-41; also called fosmidomycin:proton antiport
H+ [outside] + Drugs [inside] <=> H+ [inside] + Drugs [outside]
  TRANS-RXN-44.cp, rxn29099
L-Lysine [outside] + Cadaverine [inside] <=> L-Lysine [inside] + Cadaverine [outside]
  TRANS-RXN-68.cp, rxn29100; MetaCyc TRANS-RXN-68; Rhea 28895, 28896, 28897, 28898; also called lysine:cadaverine antiport
H2O [inside] + ATP [inside] + Arsenate [inside] => ADP [inside] + Phosphate [inside] + H+ [inside] + Arsenate [outside]
  TRANS-RXN-7.cp, rxn29101; dG'0 -6.3 +/- 0.1 kcal/mol (eQuilibrator); Rhea 29771, 29772, 29773, 29774
H+ [outside] + FRUCTURONATE [outside] <=> H+ [inside] + FRUCTURONATE [inside]
  Transport of D-fructuronate, rxn29102; MetaCyc TRANS-RXN-81; also called fructuronate:proton symport
Unspecified-Ion-Or-Solute [inside] <=> Unspecified-Ion-Or-Solute [outside]
  TRANS-RXN-86.cp, rxn29103; also called RXN0-1804.ce; obsolete duplicate of rxn28607
Ag [inside] <=> Ag [outside]
  TRANS-RXN-90.ce, rxn29104; MetaCyc TRANS-RXN-90; also called Ag+ export
Drugs [inside] <=> Drugs [outside]
  TRANS-RXN-92.ce, rxn29105
Na+ [outside] + Melibiose [outside] <=> Na+ [inside] + Melibiose [inside]
  TRANS-RXN-94A.cp, rxn29106; MetaCyc TRANS-RXN-94A; Rhea 28851, 28852, 28853, 28854; also called melibiose:Na+ symport
Melibiose [outside] + Li+ [outside] <=> Melibiose [inside] + Li+ [inside]
  TRANS-RXN-94B.cp, rxn29107; MetaCyc TRANS-RXN-94B; Rhea 28847, 28848, 28849, 28850; also called melibiose:Li+ symport
H+ [outside] + Glucuronides [outside] <=> H+ [inside] + Glucuronides [inside]
  TRANS-RXN-98.cp, rxn29108; MetaCyc TRANS-RXN-98; also called glucoronoside:proton symport
POLYPEPTIDE [inside] <=> POLYPEPTIDE [outside]
  TRANS-RXN0-181.cp, rxn29109
D-Mucic acid [outside] <=> D-Mucic acid [inside]
  TRANS-RXN0-203.cp, rxn29110; MetaCyc TRANS-RXN0-203; BiGG GALCTtex; Rhea 28478, 28479, 28480, 28481; also called D-galactarte transport via diffusion; Transport of D-galactarate; transport of d-galactarate (passive); obsolete duplicate of rxn08581, rxn12441
Glucarate [outside] <=> Glucarate [inside]
  TRANS-RXN0-204.cp, rxn29111; MetaCyc TRANS-RXN0-204; Rhea 28474, 28475, 28476, 28477; also called Transport of D-glucarate
Pyridoxol [outside] <=> Pyridoxol [inside]
  TRANS-RXN0-205.cp, rxn29112; MetaCyc TRANS-RXN0-205; BiGG TPN1; Rhea 28470, 28471, 28472, 28473; also called Vitamin B6 transporter TPN1; vitamin B6 transport; obsolete duplicate of rxn13097, rxn32339
H2O [inside] + ATP [inside] + N-Acetyl-beta-D-glucosamine [inside] => ADP [inside] + Phosphate [inside] + H+ [inside] + N-Acetyl-beta-D-glucosamine [outside]
  TRANS-RXN0-210.cp, rxn29114; dG'0 -6.3 +/- 0.1 kcal/mol (eQuilibrator)
Ornithine [outside] + Putrescine [inside] <=> Ornithine [inside] + Putrescine [outside]
  TRANS-RXN0-211.cp, rxn29115; MetaCyc TRANS-RXN0-211; BiGG PTRCORNt7, PTRCORNt7pp; Rhea 28827, 28828, 28829, 28830; also called putrescine/ or nithine antip or ter; putrescine/ornithine antiporter; putrescine:ornithine antiport; obsolete duplicate of rxn09214, rxn10182, rxn30553
PM [outside] <=> PM [inside]
  TRANS-RXN0-213.cp, rxn29116; MetaCyc TRANS-RXN0-213; Rhea 28466, 28467, 28468, 28469
Pyridoxal [outside] <=> Pyridoxal [inside]
  TRANS-RXN0-214.cp, rxn29117; MetaCyc TRANS-RXN0-214; Rhea 28462, 28463, 28464, 28465; also called Pyridoxal transport; obsolete duplicate of rxn12666
H2O [inside] + ATP [inside] + Macrolide-Antibiotics [inside] => ADP [inside] + Phosphate [inside] + H+ [inside] + Macrolide-Antibiotics [outside]
  TRANS-RXN0-224.ce, rxn29118; dG'0 -6.3 +/- 0.1 kcal/mol (eQuilibrator)
H+ [outside] + GlcNAc-1,6-anhMurNAc-L-Ala-gamma-D-Glu-DAP-D-Ala [outside] <=> H+ [inside] + GlcNAc-1,6-anhMurNAc-L-Ala-gamma-D-Glu-DAP-D-Ala [inside]
  TRANS-RXN0-226.cp, rxn29119; MetaCyc TRANS-RXN0-226
H+ [outside] + 4-Hydroxybenzoate [inside] <=> H+ [inside] + 4-Hydroxybenzoate [outside]
  Transport of 4-hydroxybenzoate, rxn29120; MetaCyc TRANS-RXN0-233; Rhea 28815, 28816, 28817, 28818; also called 4-hydroxybenzoate:proton antiport
H+ [outside] + beta-L-lyxopyranose [outside] <=> H+ [inside] + beta-L-lyxopyranose [inside]
  TRANS-RXN0-236.cp, rxn29121
BIOT [outside] <=> BIOT [inside]
  TRANS-RXN0-240.cp, rxn29122; MetaCyc TRANS-RXN0-240; Rhea 28458, 28459, 28460, 28461; also called biotin transport
H+ [outside] + N-acetyl-beta-D-glucosamine(anhydrous)-N-acetylmuramate [outside] <=> H+ [inside] + N-acetyl-beta-D-glucosamine(anhydrous)-N-acetylmuramate [inside]
  TRANS-RXN0-258.cp, rxn29123; MetaCyc TRANS-RXN0-258; also called muropeptide:proton symport
H+ [outside] + As(III) [inside] <=> H+ [inside] + As(III) [outside]
  TRANS-RXN0-264.cp, rxn29124
Aromatic-Amino-Acids [inside] <=> Aromatic-Amino-Acids [outside]
  TRANS-RXN0-265.cp, rxn29125; MetaCyc TRANS-RXN-265, TRANS-RXN0-265; also called aromatic amino acid export
H+ [outside] + Spermidine [inside] <=> H+ [inside] + Spermidine [outside]
  TRANS-RXN0-266.cp, rxn29135; MetaCyc TRANS-RXN0-266; BiGG SPMDt3, SPMDt3i; Rhea 28735, 28736, 28737, 28738; also called spermidine transport in via proton antiport; spermidine transport out via proton antiport; spermidine:proton antiport; spermidine:proton antiporter (reversible); obsolete duplicate of rxn05652, rxn34533
H+ [outside] + TRIPEPTIDES [outside] <=> H+ [inside] + TRIPEPTIDES [inside]
  TRANS-RXN0-267.cp, rxn29136; MetaCyc TRANS-RXN0-267; Rhea 64400, 64401, 64402, 64403; also called tripeptide:proton symport
L-Valine [inside] <=> L-Valine [outside]
  TRANS-RXN0-269.cp, rxn29139; dG'0 0.0 +/- 1.2 kcal/mol (Group contribution); MetaCyc TRANS-RXN0-269; BiGG VALtex; Rhea 29703, 29704, 29705, 29706; also called Branched chain amino acid:H+ symporter (Valine); EX_val_L_e; L-valine transport via diffusion; TRANS-RXNBWI-115362; obsolete duplicate of rxn05245, rxn09375, rxn33518, rxn33520
H+ [outside] + L-Leucine [inside] <=> H+ [inside] + L-Leucine [outside]
  TRANS-RXN0-270.cp, rxn29140; dG'0 0.0 +/- 1.3 kcal/mol (Group contribution); MetaCyc TRANS-RXN0-270; BiGG LEUt6; Rhea 28731, 28732, 28733, 28734; also called L-leucine transport in via proton antiport; L-leucine:proton antiport; obsolete duplicate of rxn13339
octanoate [outside] <=> octanoate [inside]
  TRANS-RXN0-272.cp, rxn29141; MetaCyc TRANS-RXN0-272; BiGG FA80tp, OCTAtex; Rhea 29759, 29760, 29761, 29762; also called Octanoate transport via diffusion; fatty acid transport; obsolete duplicate of rxn09036, rxn09840, rxn29352
DMSO [outside] <=> DMSO [inside]
  TRANS-RXN0-273.cp, rxn29142; MetaCyc TRANS-RXN0-273; BiGG DMSOtex; Rhea 29699, 29700, 29701, 29702; also called Dimethyl sulfoxide transport via diffusion; dimethyl sulfoxide diffusion; obsolete duplicate of rxn08358
4-Hydroxy-benzylalcohol [inside] <=> 4-Hydroxy-benzylalcohol [outside]
  TRANS-RXN0-274.cp, rxn29143; MetaCyc TRANS-RXN0-274; BiGG 4HBAt; also called transport of 4-hydroxybenzyl alcohol (passive); obsolete duplicate of rxn12376
partially N-deacetylated poly-beta-1,6-N-acetyl-D-glucosamine [inside] <=> partially N-deacetylated poly-beta-1,6-N-acetyl-D-glucosamine [outside]
  TRANS-RXN0-275.ce, rxn29144; MetaCyc TRANS-RXN0-275
Undecaprenyl phosphate alpha-L-Ara4N [inside] <=> Undecaprenyl phosphate alpha-L-Ara4N [outside]
  TRANS-RXN0-276.cp, rxn29145; MetaCyc TRANS-RXN0-276
(R)-Lipoic acid [outside] <=> (R)-Lipoic acid [inside]
  TRANS-RXN0-278.cp, rxn29146; MetaCyc TRANS-RXN0-278; Rhea 29755, 29756, 29757, 29758
Cu(I) [inside] <=> Cu(I) [outside]
  TRANS-RXN0-280.ce, rxn29147; MetaCyc TRANS-RXN0-280; BiGG CUtex; also called Cu+ export; copper (Cu+1) transport via diffusion
Acetoacetate [outside] <=> Acetoacetate [inside]
  TRANS-RXN0-281.cp, rxn29148; dG'0 0.0 +/- 0.7 kcal/mol (Group contribution); MetaCyc TRANS-RXN0-281; BiGG ACACtex, U126; Rhea 29751, 29752, 29753, 29754; also called Acetoacetate transport via diffusion; EX_acac_e; Transport of acetoacetate; acetoacetate transport via diffusion; obsolete duplicate of rxn08030, rxn10960, rxn13115, rxn33136, rxn34462
Phenylpropanoate [outside] <=> Phenylpropanoate [inside]
  TRANS-RXN0-282.cp, rxn29149; MetaCyc TRANS-RXN0-282; BiGG PPPNtex; Rhea 29747, 29748, 29749, 29750; also called 3-phenylpropionate transport via diffusion; obsolete duplicate of rxn09183
Cobinamide [outside] <=> Cobinamide [inside]
  TRANS-RXN0-283.ce, rxn29150; MetaCyc TRANS-RXN0-283; Rhea 29695, 29696, 29697, 29698; also called TRANS-RXN0-283.cp
Cobinamide [outside] <=> Cobinamide [inside]
  TRANS-RXN0-283.cp, rxn29151; MetaCyc TRANS-RXN0-283; Rhea 29695, 29696, 29697, 29698; also called TRANS-RXN0-283.ce; obsolete duplicate of rxn29150
Phenethylamine [outside] <=> Phenethylamine [inside]
  TRANS-RXN0-284.cp, rxn29152; BiGG PEAMNtex; Rhea 29743, 29744, 29745, 29746; also called Phenethylamine transport in via proton symport; phenethylamine transport via diffusion; obsolete duplicate of rxn09080, rxn11405
GlcNAc-(1->4)-MurNAc-pentapeptide-diphosphoundecaprenol [inside] <=> GlcNAc-(1->4)-MurNAc-pentapeptide-diphosphoundecaprenol [outside]
  TRANS-RXN0-286.cp, rxn29153; MetaCyc TRANS-RXN0-286; also called lipid II flippase
H+ [outside] + DIPEPTIDES [outside] <=> H+ [inside] + DIPEPTIDES [inside]
  Transport of a dipeptide, rxn29154; MetaCyc TRANS-RXN0-288; also called dipeptide:proton symport
fructoselysine [outside] <=> fructoselysine [inside]
  TRANS-RXN0-417.cp, rxn29171; MetaCyc TRANS-RXN0-417; BiGG FRULYStex; Rhea 28454, 28455, 28456, 28457; also called fructoselysine transporter via diffusion; obsolete duplicate of rxn08534
psicoselysine [outside] <=> psicoselysine [inside]
  TRANS-RXN0-418.cp, rxn29172; MetaCyc TRANS-RXN0-418; BiGG PSCLYStex; Rhea 28450, 28451, 28452, 28453; also called psicoselysine transporter via diffusion; obsolete duplicate of rxn09196
Long-Chain-Fatty-Acids [outside] <=> Long-Chain-Fatty-Acids [inside]
  TRANS-RXN0-443.cp, rxn29173; MetaCyc RXN0-1802, TRANS-RXN0-443; also called RXN0-1802.ce; obsolete duplicate of rxn28605
(S)(+)-Allantoin [outside] <=> (S)(+)-Allantoin [inside]
  TRANS-RXN0-444.cp, rxn29179; MetaCyc TRANS-RXN0-444
Chitobiose [outside] <=> Chitobiose [inside]
  TRANS-RXN0-445.ce, rxn29180; MetaCyc TRANS-RXN0-445; Rhea 35051, 35052, 35053, 35054
Phosphoenolpyruvate [inside] + N-acetyl-beta-D-mannosamine [outside] <=> Pyruvate [inside] + N-Acetylmannosamine 6-phosphate [inside]
  TRANS-RXN0-446.cp, rxn29181; dG'0 -8.5 +/- 0.8 kcal/mol (eQuilibrator)
1-Deoxy-D-xylulose [outside] <=> 1-Deoxy-D-xylulose [inside]
  TRANS-RXN0-448.cp, rxn29182; MetaCyc TRANS-RXN0-448; Rhea 28446, 28447, 28448, 28449
2,3-Dihydroxy-N-benzoyl-L-serine [inside] <=> 2,3-Dihydroxy-N-benzoyl-L-serine [outside]
  TRANS-RXN0-449.ce, rxn29183; MetaCyc TRANS-RXN0-449
H+ [outside] + 4-aminobenzoyl-glutamate [outside] <=> H+ [inside] + 4-aminobenzoyl-glutamate [inside]
  Transport of p-aminobenzoyl glutamate, rxn29184; MetaCyc TRANS-RXN0-452; also called p-aminobenzoyl glutamate: proton symport
(2R,4S)-2-methyl-2,3,3,4-tetrahydroxytetrahydrofuran [inside] <=> (2R,4S)-2-methyl-2,3,3,4-tetrahydroxytetrahydrofuran [outside]
  TRANS-RXN0-453.cp, rxn29185; MetaCyc TRANS-RXN0-453; Rhea 35147, 35148, 35149, 35150
NH3 [inside] <=> NH3 [outside]
  TRANS-RXN0-458.cp, rxn29187; dG'0 0.0 +/- 0.0 kcal/mol (Group contribution); MetaCyc RXN-9615, TRANS-RXN-173, TRANS-RXN0-206, TRANS-RXN0-544; BiGG MEP1, MEP2, MEP3, NH3t, NH4t, NH4tex; Rhea 28747, 28748, 28749, 28750; also called Ammonia transport via diffusion; Ammonium transporter MEP1; EX_nh4_e; NH3 transport; obsolete duplicate of rxn05466, rxn08986, rxn08987, rxn09736, rxn09835, rxn13364, rxn29241, rxn29242, rxn39085
Methanol [inside] <=> Methanol [outside]
  TRANS-RXN0-459.cp, rxn29188; MetaCyc TRANS-RXN0-459; BiGG MEOHt2; Rhea 34871, 34872, 34873, 34874; also called Methanol diffusion; obsolete duplicate of rxn10570
5-Methylthio-D-ribose [inside] <=> 5-Methylthio-D-ribose [outside]
  TRANS-RXN0-461.cp, rxn29189; MetaCyc TRANS-RXN0-461, TRANS-RXN0-615; Rhea 34955, 34956, 34957, 34958
Toxopyrimidine [outside] <=> Toxopyrimidine [inside]
  TRANS-RXN0-462.cp, rxn29190; MetaCyc TRANS-RXN0-462
Dimethylbenzimidazole [inside] <=> Dimethylbenzimidazole [outside]
  TRANS-RXN0-463.cp, rxn29191; MetaCyc TRANS-RXN0-463
4-Methyl-5--2-hydroxyethyl-thiazole [inside] <=> 4-Methyl-5--2-hydroxyethyl-thiazole [outside]
  TRANS-RXN0-464.cp, rxn29192; MetaCyc TRANS-RXN0-464; also called 4-methyl-5-(2-hydroxyethyl)-thiazole transport
Hydracrylic acid [inside] <=> Hydracrylic acid [outside]
  TRANS-RXN0-465.ce, rxn29193; dG'0 0.0 +/- 0.7 kcal/mol (Group contribution); MetaCyc TRANS-RXN0-465; Rhea 34951, 34952, 34953, 34954
(E)-Cinnamate [inside] <=> (E)-Cinnamate [outside]
  TRANS-RXN0-466.cp, rxn29194; MetaCyc TRANS-RXN0-466
Nucleosides [inside] <=> Nucleosides [outside]
  TRANS-RXN0-468.ce, rxn29195; MetaCyc RXN0-7199, TRANS-RXN0-468
ApppA [outside] <=> ApppA [inside]
  TRANS-RXNAVI-26458.ce.brachyexp.ADENOSINE5TRIPHOSPHO5ADENOSINE_ADENOSINE5TRIPHOSPHO5ADENOSINE, rxn29198
Deoxyinosine [outside] <=> Deoxyinosine [inside]
  TRANS-RXNAVI-26458.ce.brachyexp.DEOXYINOSINE_DEOXYINOSINE, rxn29209; BiGG DINStex; also called deoxyinosine transport via diffusion; obsolete duplicate of rxn08344
Inosine [outside] <=> Inosine [inside]
  TRANS-RXNAVI-26458.ce.brachyexp.INOSINE_INOSINE, rxn29210; BiGG INStex; also called inosine transport via diffusion; obsolete duplicate of rxn08754
Xanthosine [outside] <=> Xanthosine [inside]
  TRANS-RXNAVI-26458.ce.brachyexp.XANTHOSINE_XANTHOSINE, rxn29211; BiGG XTSNtex; also called xanthosine transport via diffusion; obsolete duplicate of rxn09382, rxn33384
L-Alanine [inside] <=> L-Alanine [outside]
  TRANS-RXN0-469.cp, rxn29212; dG'0 0.0 +/- 0.8 kcal/mol (Group contribution); MetaCyc TRANS-RXN-399; BiGG ALAtex, ALAtmi; Rhea 70719, 70720, 70721, 70722; also called Alanine transport; EX_ala_L_e; L-alanine translocation; L-alanine transport via diffusion; obsolete duplicate of rxn08104, rxn10921, rxn13221, rxn31555, rxn33671
Phosphate [inside] <=> Phosphate [outside]
  TRANS-RXN0-470.cp, rxn29213; MetaCyc TRANS-RXN-209, TRANS-RXN0-470; BiGG PIt, PItex, YER053C; Rhea 32823, 32824, 32825, 32826; also called EX_pi_e; Inorganic phosphate exchange, diffusion; JM_Cre_594; R_TCP10; obsolete duplicate of rxn09121, rxn10838, rxn13178, rxn31170, rxn33113, rxn33118, rxn33124, rxn33125, rxn34544
Acetyl-maltose [inside] <=> Acetyl-maltose [outside]
  acetylmaltose export, rxn29214; MetaCyc TRANS-RXN0-473
d-biotin d-sulfoxide [inside] <=> d-biotin d-sulfoxide [outside]
  TRANS-RXN0-475.cp, rxn29215; MetaCyc TRANS-RXN0-475
Aminoethanol [inside] <=> Aminoethanol [outside]
  TRANS-RXN0-476.cp, rxn29216; dG'0 0.0 +/- 0.8 kcal/mol (Group contribution); MetaCyc TRANS-RXN0-476; BiGG ETHAt, ETHAtex; Rhea 32747, 32748, 32749, 32750; also called ethanolamine transport via diffusion; obsolete duplicate of rxn08424, rxn10841
H2O [inside] + ATP [inside] + Glycerol 2-phosphate [outside] => ADP [inside] + Phosphate [inside] + H+ [inside] + Glycerol 2-phosphate [inside]
  TRANS-RXN0-477.cp, rxn29217; dG'0 -6.3 +/- 0.1 kcal/mol (eQuilibrator); Rhea 34759, 34760, 34761, 34762
H2O [inside] + ATP [inside] + Selenate [outside] => ADP [inside] + Phosphate [inside] + H+ [inside] + Selenate [inside]
  TRANS-RXN0-478.cp, rxn29218; dG'0 -6.3 +/- 0.1 kcal/mol (eQuilibrator); MetaCyc TRANS-RXN0-478; Rhea 34883, 34884, 34885, 34886
H2O [inside] + ATP [inside] + Selenite [outside] => ADP [inside] + Phosphate [inside] + H+ [inside] + Selenite [inside]
  TRANS-RXN0-479.cp, rxn29219; dG'0 -6.3 +/- 0.1 kcal/mol (eQuilibrator); MetaCyc TRANS-RXN0-479; Rhea 34895, 34896, 34897, 34898
Selenocysteine [outside] <=> Selenocysteine [inside]
  TRANS-RXN0-480.cp, rxn29220; MetaCyc TRANS-RXN0-480
N-Ribosylnicotinamide [outside] <=> N-Ribosylnicotinamide [inside]
  TRANS-RXN0-481.cp, rxn29221; MetaCyc TRANS-RXN0-481; BiGG RNAMt; Rhea 33163, 33164, 33165, 33166; also called Nicotinamide riboside transport
S-Methyl-L-methionine [inside] <=> S-Methyl-L-methionine [outside]
  TRANS-RXN0-486.cp, rxn29222; MetaCyc TRANS-RXN0-486; BiGG MMETtex; also called S-methyl-L-methionine transport via diffusion; obsolete duplicate of rxn08945
2 H+ [outside] + Drugs [inside] <=> 2 H+ [inside] + Drugs [outside]
  transport of a drug, rxn29225
D-Serine [inside] <=> D-Serine [outside]
  TRANS-RXN0-495.cp, rxn29226; dG'0 0.0 +/- 0.9 kcal/mol (Group contribution); MetaCyc TRANS-RXN0-495; BiGG DSERtex; Rhea 29455, 29456, 29457, 29458; also called D-serine transport via diffusion; EX_ser_D_e; transport of d-serine (passive); obsolete duplicate of rxn08373, rxn10965
Enterobactin [inside] <=> Enterobactin [outside]
  TRANS-RXN0-496.cp, rxn29227; MetaCyc TRANS-RXN-357; also called Transport of enterobactin; obsolete duplicate of rxn28793
F- [inside] <=> F- [outside]
  F- efflux transporter, rxn29228; MetaCyc TRANS-RXN0-498; also called export of F-
Succinate [inside] + (S,S)-Tartaric acid [outside] <=> Succinate [outside] + (S,S)-Tartaric acid [inside]
  Transport of D-tartrate, rxn29229; MetaCyc TRANS-RXN0-499; Rhea 34763, 34764, 34765, 34766; also called succinate:tartrate antiport
p-Cresol [inside] <=> p-Cresol [outside]
  TRANS-RXN0-500.cp, rxn29230; MetaCyc TRANS-RXN0-500; Rhea 35071, 35072, 35073, 35074
Phosphate [outside] + beta-D-Fructose 6-phosphate [inside] <=> Phosphate [inside] + beta-D-Fructose 6-phosphate [outside]
  transport of fructose-6-phosphate, rxn29231
Phosphate [outside] + D-mannose-6-phosphate [inside] <=> Phosphate [inside] + D-mannose-6-phosphate [outside]
  transport of mannose-6-phosphate, rxn29232; MetaCyc TRANS-RXN0-502; also called mannose-6-phosphate:phosphate antiport
Propionate [outside] <=> Propionate [inside]
  TRANS-RXN0-505.cp, rxn29233; dG'0 0.0 +/- 0.5 kcal/mol (Group contribution); MetaCyc TRANS-RXN0-505; BiGG PPAtex, PPAtr; also called Propionate transport, diffusion; propanoate transport; propionate transport via diffusion; transport of propionate (passive); obsolete duplicate of rxn09172, rxn10836, rxn33397, rxn34524
Pyruvate [outside] <=> Pyruvate [inside]
  TRANS-RXN0-506.cp, rxn29234; dG'0 0.0 +/- 0.8 kcal/mol (Group contribution); MetaCyc TRANS-RXN0-570; BiGG PYRt, PYRtex; also called EX_pyr_e; JM_Cre_610; Pyruvate exchange, diffusion; R_TCM1; obsolete duplicate of rxn09218, rxn10929, rxn31155, rxn31164
Maltose [inside] <=> Maltose [outside]
  TRANS-RXN4LZ-4.cd, rxn29235; MetaCyc RXN-14351, RXN0-1741, TRANS-RXN-239, TRANS-RXN0-575; BiGG MALTtexi; Rhea 29731, 29732, 29733, 29734, 33171, 33172; also called RXN0-1741.ce; maltoseMaltotriose transport via diffusion irreversible; obsolete duplicate of rxn08874, rxn28586, rxn29412, rxn33187, rxn33191
Nitrite [outside] <=> Nitrite [inside]
  TRANS-RXN4LZ-42.cd, rxn29236; MetaCyc TRANS-RXN-137; BiGG NARK, NO2tex; Rhea 28983, 28984, 28985, 28986; also called EX_no2_e; TRANS-RXN-137.cp; TRANS-RXN4LZ-6867.ce; TRANS-RXNBWI-115401; obsolete duplicate of rxn08999, rxn10823, rxn29054, rxn33542, rxn33543
2-Oxoglutarate [outside] + L-Malate [inside] <=> 2-Oxoglutarate [inside] + L-Malate [outside]
  TRANS-RXN4LZ-5.cd, rxn29237; BiGG AKGMAL, U155; also called a-ketoglutarate/malate translocator; alpha-ketoglutarate/malate transporter; obsolete duplicate of rxn09699, rxn34087
H2CO3 [outside] <=> H2CO3 [inside]
  TRANS-RXN4LZ-6828.cd, rxn29238; dG'0 0.0 +/- 0.0 kcal/mol (Group contribution); BiGG HCO3tn; Rhea 28695, 28696, 28697, 28698; also called EX_h2co3_e; H2CO3 transport; H2CO3TP; H2CO3transport; obsolete duplicate of rxn10826, rxn13310, rxn29060, rxn31553
ATP [outside] + ADP [inside] <=> ATP [inside] + ADP [outside]
  TRANS-RXN4LZ-6924.cd, rxn29240; Rhea 34999, 35000, 35001, 35002
NH3 [outside] <=> NH3 [inside]
  TRANS-RXN4LZ-7.ce, rxn29241; dG'0 0.0 +/- 0.0 kcal/mol (Group contribution); MetaCyc RXN-9615, TRANS-RXN-173, TRANS-RXN0-206, TRANS-RXN0-544; BiGG MEP1, MEP2, MEP3, NH3t, NH4t, NH4tex; Rhea 28747, 28748, 28749, 28750; also called Ammonia transport via diffusion; Ammonium transporter MEP1; EX_nh4_e; NH3 transport; obsolete duplicate of rxn05466, rxn08986, rxn08987, rxn09736, rxn09835, rxn13364, rxn29187, rxn29242, rxn39085
NH3 [outside] <=> NH3 [inside]
  TRANS-RXN4LZ-7042.cd, rxn29242; dG'0 0.0 +/- 0.0 kcal/mol (Group contribution); MetaCyc RXN-9615, TRANS-RXN-173, TRANS-RXN0-206, TRANS-RXN0-544; BiGG MEP1, MEP2, MEP3, NH3t, NH4t, NH4tex; Rhea 28747, 28748, 28749, 28750; also called Ammonia transport via diffusion; Ammonium transporter MEP1; EX_nh4_e; NH3 transport; obsolete duplicate of rxn05466, rxn08986, rxn08987, rxn09736, rxn09835, rxn13364, rxn29187, rxn29241, rxn39085
L-Glutamate [inside] + L-Malate [outside] <=> L-Glutamate [outside] + L-Malate [inside]
  TRANS-RXN4LZ-7054.cd, rxn29243
Molybdate [outside] <=> Molybdate [inside]
  TRANS-RXN4LZ-7588.ce, rxn29245; BiGG MOBDtex; Rhea 34907, 34908, 34909, 34910; also called molybdate transport via diffusion; obsolete duplicate of rxn08956
beta-D-Glucose 6-phosphate [outside] <=> beta-D-Glucose 6-phosphate [inside]
  TRANS-RXNAVI-12503.ce, rxn29246
RIBOSE [outside] <=> RIBOSE [inside]
  TRANS-RXNAVI-12507.ce, rxn29247
D-Ribose [outside] <=> D-Ribose [inside]
  TRANS-RXNAVI-12507.ce.brachyexp.CPD-10330_CPD-10330, rxn29248; BiGG RIBtex; also called ribose transport via diffusion; obsolete duplicate of rxn09228, rxn33533
beta-D-Ribofuranose [outside] <=> beta-D-Ribofuranose [inside]
  TRANS-RXNAVI-12507.ce.brachyexp.CPD0-1108_CPD0-1108, rxn29249
Ribose [outside] <=> Ribose [inside]
  TRANS-RXNAVI-12507.ce.brachyexp.CPD0-1110_CPD0-1110, rxn29250
Multidrug [outside] <=> Multidrug [inside]
  TRANS-RXNAVI-26328.ce, rxn29251
Metal-Ions [outside] <=> Metal-Ions [inside]
  TRANS-RXNAVI-26332.ce, rxn29252
H+ [outside] + Na+ [outside] <=> H+ [inside] + Na+ [inside]
  TRANS-RXNAVI-26335.ce, rxn29253
NH3 [outside] + H+ [outside] <=> NH3 [inside] + H+ [inside]
  TRANS-RXNBWI-115509.ce, rxn29254; dG'0 0.0 +/- 0.0 kcal/mol (Group contribution); also called TRANS-RXNBWI-115509.cn; ammonia transport; obsolete duplicate of rxn11158, rxn34394, rxn34516, rxn38753
H+ [inside] + Cations [outside] <=> H+ [outside] + Cations [inside]
  TRANS-RXNBWI-115525.ce, rxn29255
NH3 [outside] + H+ [inside] <=> NH3 [inside] + H+ [outside]
  TRANS-RXNBWI-115525.ce.maizeexp.AMMONIUM_AMMONIUM, rxn29256; dG'0 0.0 +/- 0.0 kcal/mol (Group contribution)
Cu2+ [outside] + H+ [inside] <=> Cu2+ [inside] + H+ [outside]
  TRANS-RXNBWI-115525.ce.maizeexp.CU+2_CU+2, rxn29258; BiGG CUt3; also called copper transport out via proton antiport; obsolete duplicate of rxn08275
H+ [inside] + Fe+2 [outside] <=> H+ [outside] + Fe+2 [inside]
  TRANS-RXNBWI-115525.ce.maizeexp.FE+2_FE+2, rxn29259; MetaCyc RXN0-6; BiGG FE2t3pp; Rhea 29439, 29440, 29441, 29442; also called Fe2+:proton antiport; RXN0-6.cp; TRANS-RXNBWI-115525; iron (Fe+2) transport out via proton antiport; obsolete duplicate of rxn08474
H+ [inside] + Fe+3 [outside] <=> H+ [outside] + Fe+3 [inside]
  TRANS-RXNBWI-115525.ce.maizeexp.FE+3_FE+3, rxn29260
H+ [inside] + Hg2+ [outside] <=> H+ [outside] + Hg2+ [inside]
  TRANS-RXNAVI-26352.ce.brachyexp.HG+2_HG+2, rxn29261; BiGG HG2t3pp; also called mercury (Hg+2) transport out via proton antiport; obsolete duplicate of rxn08716
Mn2+ [outside] + H+ [inside] <=> Mn2+ [inside] + H+ [outside]
  TRANS-RXNAVI-26352.ce.brachyexp.MN+2_MN+2, rxn29262; MetaCyc TRANS-RXN-478; BiGG MN2t3pp; also called Mn2+:proton antiport; manganese (Mn+2) transport out via proton antiport; obsolete duplicate of rxn08946
H+ [inside] + Trimethylsulfonium [outside] <=> H+ [outside] + Trimethylsulfonium [inside]
  TRANS-RXNAVI-26352.ce.brachyexp.TRIMETHYLSULFONIUM_TRIMETHYLSULFONIUM, rxn29263
OLIGOPEPTIDES [outside] <=> OLIGOPEPTIDES [inside]
  TRANS-RXNBWI-115486.ce, rxn29264; MetaCyc RXN0-7202
Ala-Ala [outside] <=> Ala-Ala [inside]
  TRANS-RXNBWI-115486.ce.maizeexp.D-ALA-D-ALA_D-ALA-D-ALA, rxn29313; BiGG ALAALAtex; also called D-alanyl-D-alanine (DalaDala) transport via diffusion; obsolete duplicate of rxn08099, rxn33645
Lipid [outside] <=> Lipid [inside]
  TRANS-RXNAVI-26361.ce, rxn29317
ATP [outside] <=> ATP [inside]
  TRANS-RXNBWI-115471.ce, rxn29318; MetaCyc RXN-14913; also called ABC TRANSPORTER 1
Nucleotides [outside] <=> Nucleotides [inside]
  TRANS-RXNAVI-26378.ce, rxn29319; MetaCyc RXN0-7200
ADP [outside] <=> ADP [inside]
  TRANS-RXNBWI-115468.ce, rxn29320
AMP [outside] <=> AMP [inside]
  TRANS-RXNAVI-26378.ce.brachyexp.AMP_AMP, rxn29321; BiGG AMPtex, AMPtn; also called AMP transport via diffusion; R_TCP31; obsolete duplicate of rxn08134, rxn13227, rxn31160, rxn31194, rxn31358
cAMP [outside] <=> cAMP [inside]
  TRANS-RXNAVI-26378.ce.brachyexp.CAMP_CAMP, rxn29322; MetaCyc TRANS-RXN0-564
CDP [outside] <=> CDP [inside]
  TRANS-RXNAVI-26378.ce.brachyexp.CDP_CDP, rxn29323; BiGG CDPtn; also called CDP transport; obsolete duplicate of rxn09822
CMP [outside] <=> CMP [inside]
  TRANS-RXNAVI-26378.ce.brachyexp.CMP_CMP, rxn29324; BiGG CMPtex, CMPtm, U121; also called CMP transport via diffusion; CMP transport, diffusion; Transport of CMP; obsolete duplicate of rxn08236, rxn09776, rxn32402, rxn34359
CTP [outside] <=> CTP [inside]
  TRANS-RXNAVI-26378.ce.brachyexp.CTP_CTP, rxn29325; also called CTP transport via diffusion
dADP [outside] <=> dADP [inside]
  TRANS-RXNAVI-26378.ce.brachyexp.DADP_DADP, rxn29326; BiGG DADPtn; also called DADP transport; obsolete duplicate of rxn09820
dCDP [outside] <=> dCDP [inside]
  TRANS-RXNAVI-26378.ce.brachyexp.DCDP_DCDP, rxn29327; BiGG DCDPtn; also called dCDP transport; obsolete duplicate of rxn09819
dCMP [outside] <=> dCMP [inside]
  TRANS-RXNAVI-26378.ce.brachyexp.DCMP_DCMP, rxn29328; BiGG DCMPtex; also called dCMP transport via diffusion; obsolete duplicate of rxn08315, rxn33608
dCTP [outside] <=> dCTP [inside]
  TRANS-RXNAVI-26378.ce.brachyexp.DCTP_DCTP, rxn29329
dGDP [outside] <=> dGDP [inside]
  TRANS-RXNAVI-26378.ce.brachyexp.DGDP_DGDP, rxn29330; BiGG DGDPtn; also called dGDP transport; obsolete duplicate of rxn09818
dGMP [outside] <=> dGMP [inside]
  TRANS-RXNAVI-26378.ce.brachyexp.DGMP_DGMP, rxn29331; BiGG DGMPtex; also called dGMP transport via diffusion; obsolete duplicate of rxn08322
dUDP [outside] <=> dUDP [inside]
  TRANS-RXNAVI-26378.ce.brachyexp.DUDP_DUDP, rxn29332
dUMP [outside] <=> dUMP [inside]
  TRANS-RXNAVI-26378.ce.brachyexp.DUMP_DUMP, rxn29333; BiGG DUMPtex, DUMPtn; also called dUMP transport; dUMP transport via diffusion; obsolete duplicate of rxn08375, rxn09816
dUTP [outside] <=> dUTP [inside]
  TRANS-RXNAVI-26378.ce.brachyexp.DUTP_DUTP, rxn29334
GDP [outside] <=> GDP [inside]
  TRANS-RXNAVI-26378.ce.brachyexp.GDP_GDP, rxn29335; BiGG GDPtex, GDPtn; also called GDP transport; GDP transport via diffusion; obsolete duplicate of rxn08600, rxn09815
GMP [outside] <=> GMP [inside]
  TRANS-RXNAVI-26378.ce.brachyexp.GMP_GMP, rxn29336; MetaCyc TRANS-RXN0-565; BiGG GMPtex; also called GMP transport; GMP transport via diffusion; export of GMP; obsolete duplicate of rxn08664, rxn34503, rxn34542
IMP [outside] <=> IMP [inside]
  TRANS-RXNAVI-26378.ce.brachyexp.IMP_IMP, rxn29337; MetaCyc TRANS-RXN0-566; BiGG IMPtex; also called IMP transport via diffusion; export of IMP; obsolete duplicate of rxn08749, rxn34159
dTDP [outside] <=> dTDP [inside]
  TRANS-RXNAVI-26378.ce.brachyexp.TDP_TDP, rxn29338
dTMP [outside] <=> dTMP [inside]
  TRANS-RXNAVI-26378.ce.brachyexp.TMP_TMP, rxn29339; BiGG DTMPtex; also called dTMP transport via diffusion; obsolete duplicate of rxn08374
UDP [outside] <=> UDP [inside]
  TRANS-RXNBWI-115437.ce, rxn29340; also called UDP transport via diffusion; udp intracellular transport
UMP [outside] <=> UMP [inside]
  TRANS-RXNAVI-26378.ce.brachyexp.UMP_UMP, rxn29341; BiGG UMPtex, UMPtn; Rhea 27926, 27927, 27928, 27929; also called UMP transport; UMP transport via diffusion; obsolete duplicate of rxn09361, rxn09808, rxn34417
UTP [outside] <=> UTP [inside]
  TRANS-RXNAVI-26378.ce.brachyexp.UTP_UTP, rxn29342
an alcohol group [outside] <=> an alcohol group [inside]
  TRANS-RXNAVI-26389.ce, rxn29343
Purine [outside] <=> Purine [inside]
  TRANS-RXNAVI-26399.ce, rxn29344
Acids [outside] <=> Acids [inside]
  TRANS-RXNAVI-26408.ce, rxn29345
12-Oxo-9(Z)-dodecenoic acid [outside] <=> 12-Oxo-9(Z)-dodecenoic acid [inside]
  TRANS-RXNAVI-26408.ce.brachyexp.12-OXO-CIS-9-DODECENOATE_12-OXO-CIS-9-DODECENOATE, rxn29346
Traumatin [outside] <=> Traumatin [inside]
  TRANS-RXNAVI-26408.ce.brachyexp.12-OXO-TRANS-10-DODECENOATE_12-OXO-TRANS-10-DODECENOATE, rxn29347
13(S)-HPODE [outside] <=> 13(S)-HPODE [inside]
  TRANS-RXNAVI-26408.ce.brachyexp.13-HYDROPEROXYOCTADECA-911-DIENOATE_13-HYDROPEROXYOCTADECA-911-DIENOATE, rxn29348
18-Hydroxyoleate [outside] <=> 18-Hydroxyoleate [inside]
  TRANS-RXNAVI-26408.ce.brachyexp.18-HYDROXYOLEATE_18-HYDROXYOLEATE, rxn29349
18-Oxooleate [outside] <=> 18-Oxooleate [inside]
  TRANS-RXNAVI-26408.ce.brachyexp.18-OXOOLEATE_18-OXOOLEATE, rxn29350
2-Oxobutyrate [outside] <=> 2-Oxobutyrate [inside]
  TRANS-RXNAVI-26408.ce.brachyexp.2-OXOBUTANOATE_2-OXOBUTANOATE, rxn29351; dG'0 0.0 +/- 0.9 kcal/mol (Group contribution); MetaCyc TRANS-RXN0-558; BiGG 2OBUTtm; also called 2obut transporter; obsolete duplicate of rxn13195
octanoate [outside] <=> octanoate [inside]
  TRANS-RXNAVI-26408.ce.brachyexp.CPD-195_CPD-195, rxn29352; MetaCyc TRANS-RXN0-272; BiGG FA80tp, OCTAtex; Rhea 29759, 29760, 29761, 29762; also called Octanoate transport via diffusion; TRANS-RXN0-272.cp; fatty acid transport; obsolete duplicate of rxn09036, rxn09840, rxn29141
4-methylthio 2-oxobutyrate [outside] <=> 4-methylthio 2-oxobutyrate [inside]
  TRANS-RXNAVI-26408.ce.brachyexp.CPD-479_CPD-479, rxn29353
13(S)-HPOT [outside] <=> 13(S)-HPOT [inside]
  TRANS-RXNAVI-26408.ce.brachyexp.CPD-725_CPD-725, rxn29354
12,13(S)-EOT [outside] <=> 12,13(S)-EOT [inside]
  TRANS-RXNAVI-26408.ce.brachyexp.CPD-728_CPD-728, rxn29355
12-OPDA [outside] <=> 12-OPDA [inside]
  TRANS-RXNAVI-26408.ce.brachyexp.CPD-729_CPD-729, rxn29356
OPC-8:0 [outside] <=> OPC-8:0 [inside]
  TRANS-RXNAVI-26408.ce.brachyexp.CPD-730_CPD-730, rxn29357
Geranic acid [outside] <=> Geranic acid [inside]
  TRANS-RXNAVI-26408.ce.brachyexp.CPD-7618_CPD-7618, rxn29358
HPA [outside] <=> HPA [inside]
  TRANS-RXNAVI-26408.ce.brachyexp.CPD-7619_CPD-7619, rxn29359; dG'0 0.0 +/- 1.3 kcal/mol (Group contribution)
Petroselinic acid [outside] <=> Petroselinic acid [inside]
  TRANS-RXNAVI-26408.ce.brachyexp.CPD-8477_CPD-8477, rxn29360
3,5-tetradecadienoate [outside] <=> 3,5-tetradecadienoate [inside]
  TRANS-RXNAVI-26408.ce.brachyexp.CPD0-1159_CPD0-1159, rxn29361; MetaCyc TRANS-RXN0-525
D-Lactate [outside] <=> D-Lactate [inside]
  TRANS-RXNAVI-26408.ce.brachyexp.D-LACTATE_D-LACTATE, rxn29362; dG'0 0.0 +/- 0.7 kcal/mol (Group contribution); BiGG D-LACtex; also called D-lactate transport via diffusion; obsolete duplicate of rxn08351
Octadec-9-ene-1,18-dioic-acid [outside] <=> Octadec-9-ene-1,18-dioic-acid [inside]
  TRANS-RXNAVI-26408.ce.brachyexp.OCTADEC-9-ENE-118-DIOIC-ACID_OCTADEC-9-ENE-118-DIOIC-ACID, rxn29363
p-hydroxyphenylpyruvate [outside] <=> p-hydroxyphenylpyruvate [inside]
  TRANS-RXNAVI-26408.ce.brachyexp.P-HYDROXY-PHENYLPYRUVATE_P-HYDROXY-PHENYLPYRUVATE, rxn29364
D-threo-Isocitric acid [outside] <=> D-threo-Isocitric acid [inside]
  TRANS-RXNAVI-26408.ce.brachyexp.THREO-DS-ISO-CITRATE_THREO-DS-ISO-CITRATE, rxn29365
Amino-Acids-20 [outside] <=> Amino-Acids-20 [inside]
  TRANS-RXNBWI-115362.ce, rxn29366
Deoxynojirimycin [outside] <=> Deoxynojirimycin [inside]
  TRANS-RXNAVI-26433.ce.brachyexp.1-DEOXYNOJIRIMYCIN_1-DEOXYNOJIRIMYCIN, rxn29367
1-deoxyxylonojirimycin [outside] <=> 1-deoxyxylonojirimycin [inside]
  TRANS-RXNAVI-26433.ce.brachyexp.1-DEOXYXYLONOJIRIMYCIN_1-DEOXYXYLONOJIRIMYCIN, rxn29368
Thyminose [outside] <=> Thyminose [inside]
  TRANS-RXNAVI-26433.ce.brachyexp.2-DEOXYRIBOSE_2-DEOXYRIBOSE, rxn29369
4-amino-4-deoxy-L-arabinose [outside] <=> 4-amino-4-deoxy-L-arabinose [inside]
  TRANS-RXNAVI-26433.ce.brachyexp.4-AMINO-4-DEOXY-L-ARABINOSE_4-AMINO-4-DEOXY-L-ARABINOSE, rxn29370
allolactose [outside] <=> allolactose [inside]
  TRANS-RXNAVI-26433.ce.brachyexp.ALLOLACTOSE_ALLOLACTOSE, rxn29371
D-Allose [outside] <=> D-Allose [inside]
  TRANS-RXNAVI-26433.ce.brachyexp.ALLOSE_ALLOSE, rxn29372; BiGG ALLtex; also called Allose transport via diffusion; obsolete duplicate of rxn08115